Tiopronin
organism not stated, Comparative Toxicogenomics Database, MeSH D008625

Tiopronin results in decreased activity of protein:
- SOD2 (PMID 12517793)

Interactions in context:
- Tiopronin inhibits the reaction [[MB protein co-treated with Hydrogen Peroxide] results in increased oxidation of Arachidonic Acid] (PMID 3199797)
- Tiopronin inhibits the reaction [[MB protein co-treated with Hydrogen Peroxide] results in increased oxidation of Uric Acid] (PMID 3199797)
